Butyrates
Rattus norvegicus, Comparative Toxicogenomics Database, MeSH D002087

Butyrates results in decreased expression of mRNA:
- Cat, Slc16a1 (PMID 30039527)
- Cdc20, Ptp4a1 (PMID 14674679)

Butyrates results in increased expression of mRNA:
- Crip2 (PMID 14674679)
- Gfap (PMID 19360904)
- Mt1a (PMID 1597404)
- Trpv1 (PMID 17187013)

Butyrates results in increased expression of protein:
- Gfap (PMID 19360904)
- Mt1a (PMID 1597404)
- Tac1 (PMID 17187013)
- Trpv1 (PMID 15471852)

Butyrates results in increased expression of mRNA alternative form:
- Ggt1 (PMID 12030384)

Interactions in context:
- [Butyrates co-treated with Serotonin] results in increased expression of BDNF mRNA (PMID 19360904)
- Butyrates promotes the reaction [Lithium Chloride results in increased expression of FOS protein] (PMID 20346924)
- Finasteride inhibits the reaction [Butyrates results in increased expression of GFAP mRNA] (PMID 19360904)
- Finasteride inhibits the reaction [Butyrates results in increased expression of GFAP protein] (PMID 19360904)
- Butyrates results in increased expression of and results in increased activity of GGT1 protein (PMID 12030384)
- [Butyrates co-treated with Cadmium] results in increased expression of MT1A mRNA (PMID 1597404)
- [Butyrates co-treated with Dexamethasone] results in increased expression of MT1A mRNA (PMID 1597404)
- [Butyrates co-treated with Zinc] results in increased expression of MT1A mRNA (PMID 1597404)
- Zinc promotes the reaction [Butyrates results in increased expression of MT1A protein] (PMID 1597404)
- Butyrates promotes the reaction [Paraquat results in increased cleavage of and results in increased activity of PRKCD protein] (PMID 21777615)
- Butyrates promotes the reaction [Capsaicin results in increased activity of TRPV1 protein] (PMID 15471852)
- Butyrates promotes the reaction [[Capsaicin results in increased activity of TRPV1 protein] which results in increased uptake of Calcium] (PMID 15471852)
- UGT2B1 protein results in increased glucuronidation of Butyrates (PMID 8302279)

Effects on cell and tissue processes:
- Butyrates results in increased aerobic respiration, in Astrocytes (PMID 30039527)
